Organism: Nitratidesulfovibrio vulgaris (strain ATCC 29579 / DSM 644 / CCUG 34227 / NCIMB 8303 / VKM B-1760 / Hildenborough) (Desulfovibrio vulgaris)

Member: S-adenosylmethionine:tRNA ribosyltransferase-isomerase, gene queA (DVU_3351), UniProt Q725S3, EC 2.4.99.17
  7-aminomethyl-7-carbaguanosine(34) in tRNA + S-adenosyl-L-methionine = epoxyqueuosine(34) in tRNA + adenine + L-methionine + 2 H(+) [RHEA:32155]
  Location: Cytoplasm
  Evidence for the pathway: by sequence model
Member: NADPH-dependent 7-cyano-7-deazaguanine reductase, gene queF (DVU_0963), UniProt Q72DG6, EC 1.7.1.13
  7-aminomethyl-7-carbaguanine + 2 NADP(+) = 7-cyano-7-carbaguanine + 2 NADPH + 3 H(+) [RHEA:13409]
  Location: Cytoplasm
  Function: Catalyzes the NADPH-dependent reduction of 7-cyano-7-deazaguanine (preQ0) to 7-aminomethyl-7-deazaguanine (preQ1).
  Evidence for the pathway: by sequence model
Member: Queuine tRNA-ribosyltransferase, gene tgt (DVU_0726), UniProt Q72E53, EC 2.4.2.29
  7-aminomethyl-7-carbaguanine + guanosine(34) in tRNA = 7-aminomethyl-7-carbaguanosine(34) in tRNA + guanine [RHEA:24104]
  Cofactors: Zn(2+)
  Evidence for the pathway: by sequence model

Pathway: tRNA-queuosine biosynthesis (trna modification) in Nitratidesulfovibrio vulgaris (strain ATCC 29579 / DSM 644 / CCUG 34227 / NCIMB 8303 / VKM B-1760 / Hildenborough) (Desulfovibrio vulgaris).
